Stxbp5l (syntaxin binding protein 5-like)
Mus musculus, PhosphoSitePlus regulatory sites

UniProt: Q5DQR4

Modified sites with a known effect (2):
- K279 sumoylation: SLTLWNLkSPSRPFQ | process: neural plasticity | PMID 24614299
- K309 sumoylation: ESCKPILkVEYKTCR | domain LLGL | process: neural plasticity | PMID 24614299
